# NCBP1
Organism: Homo sapiens

Complexes listed under this subunit:
NCBP2, NCBP1, NCBP3 [PDB; PDB:8by6]
NCBP2, NCBP1, PPARGC1B [PDB; PDB:6d0y]
NELFE x3, NCBP2 x4, NCBP1 x4 [PDB; PDB:5oob]
KPNA2, NCBP2, NCBP1 [PDB; PDB:3fex, PDB:3fey]
NCBP2 x8, NCBP1 x8, SRRT x8 [PDB; PDB:5oo6, PDB:8pmp]
NCBP-NIP1 complex: NCBP1, NECAB3 [CORUM, Compleat; PMID 7478990]
CBP80/20- dependent translation complex: CTIF, EIF4A3, NCBP2, EIF3B, NCBP1, UPF3B [CORUM; PMID 19648179]
Alternative nuclear cap-binding complex: NCBP1, NCBP3 [ComplexPortal; PMID 29703953, 14755292, 24354960]
PHAX-CBC complex (cap binding complex): NCBP2, NCBP1, PHAX x2 [CORUM, Compleat, PDB; PMID 10786834; PDB:8pnt]
CRM1-RAN-PHAX-CBC complex (cap binding complex): XPO1, NCBP2, RAN, NCBP1, PHAX x2 [CORUM, Compleat, PDB; PMID 10786834; PDB:9hfl]
mRNA cap binding complex: EIF4E1B, RNMT, EIF4E2, EIF4E, NCBP2, FMR1, NCBP1, CYFIP1, EIF4E3, PIWIL1, RAMAC, AGO2 [Compleat; PMID 16271312, 17524464, 12434151, 17368478]
HT_SC_Cluster65: MIF4GD, EIF4G3, SCAF4, HNRNPC, PABPC4L, PABPC1, RBMS1, HNRNPM, NCBP2, EIF4G2, EIF4G1, SRSF4, NCBP1, SRSF9, SRSF6, PABPC4, RBMS2, ELAVL1, PABPC1L, RBMS3, PABPC5, PABPC3, MYEF2 [Compleat]
Cap-binding complex: NCBP2 x2, NCBP1 x2 [CORUM, Compleat, ComplexPortal, PDB, SIGNOR; PMID 15547136, 29101316, 24270878, 11158589, 14755292, 11545740, 10786834, 24354960; PDB:1h2v, PDB:1h2u, PDB:1h2t, PDB:5oob, PDB:8suy, PDB:1n52, PDB:1h6k, PDB:3fex]